# Replication restart pre-primosome complex, priAC variant
Organism: Escherichia coli K-12
Complex Portal accession: CPX-1952
Assembly: Hetero-oligomer

Required for the restart of replication at sites of premature termination of DNA replication which leaves collapsed/abandoned replication forks that would otherwise create double-strand DNA breaks (DSBs) on the next round of replication. Serves to reload the replicative helicase dnaB on sites far removed from the origin of replication in a DNA structure-dependent manner. priA binds single-stranded, double-stranded and forked DNA with high affinity. priC binds ssDNA, preferentially associating with replication forks that include at least 7 nucleotide gaps between the nascent leading strand and replication fork. The dnaB-dnaC complex (CPX-1934) is recruited to the primosome, possibly through direct contacts with dnaT and the dnaB is loaded from dnaB-dnaC onto ssDNA on the lagging strand template.

Gene Ontology: DNA binding (GO:0003677); DNA helicase activity (GO:0003678); ATP binding (GO:0005524); ATPase activity (GO:0016887); replication fork processing (GO:0031297); DnaB-DnaC-DnaT-PriA-PriC complex (GO:1990159); DNA replication (GO:0006260)

Components:
- dnaT (Replication restart protein DnaT, UniProt P0A8J2)
- dnaB (Replicative DNA helicase DnaB, UniProt P0ACB0), 6 copies
- dnaC (Replicative helicase loader DnaC, UniProt P0AEF0), 6 copies
- priA (Replication restart protein PriA, UniProt P17888)
- priC (Replication restart protein PriC, UniProt P23862)

EC: 3.6.4.12
Rhea reactions: RHEA:13065
Evidence: biological system reconstruction evidence based on inference from background scientific knowledge used in manual assertion (ECO:0005547)
References: PMID 29202195, PMID 28320884